# TMEM44
Organism: Homo sapiens
Identifier: Q2T9K0
Protein name: Transmembrane protein 44

Regulation collected from pathway and interaction resources:
1. AR (Androgen receptor) regulates transcription of TMEM44 [HTRIdb; PMID 20610535]

Intercellular roles and location: intracellular, transmembrane